Candidate Homo sapiens genes, from OCR of the figure and alias matching: SRF, MAX, FLNA, TNF, TRADD, TRAF2, GCK, FAS, DAXX, MEF2C, CD14, TAB2, NLK, EGF, AGT, SELE, MMP2, TH, TF, PIN1, STAT3, JAK2, CDK4, EGR1

Caption: Distribution of key targets in the most relevant pathways. (A) Distribution of key targets in the MAPK signaling pathway. (B) Distribution of key targets in the AGE-RAGE signaling pathway in diabetic complications. Red rectangles represent key targets, and presumed targets and genes associated with the pathway are indicated in red
Paper: The traditional Chinese medicine formula Zhihan Anshen Tang (ZHAST) against obstructive sleep apnea hypopnea syndrome: network pharmacology and molecular docking approach. Cai-Li Li, et al. Front Chem. 2025;13(NA). PMC11931058, F8
Pathway figure: Distribution of key targets in the most relevant pathways
